Relations between molecules in a Homo sapiens pathway from NCI Pathway Interaction Database.
These relations were computed from reaction records, so a cited paper may support only one of the underlying steps.

- Ca ++ affects MAPK1, MAPK3 [PMID 1330321, 7898932, 7992057, 8223433, 8226933, 8248196 and 72 more]; RHOA [PMID 9029085, 9182672, 9600933, 10779358, 10980705, 11443056 and 17 more].
- GTP affects MAPK1, MAPK3 [PMID 1330321, 7898932, 7992057, 8223433, 8226933, 8248196 and 68 more]; PIP5K1A [PMID 7629060, 10589680, 10679324, 12388770, 12529435, 12730217 and 4 more]; PLD1 [PMID 7812007, 7929302, 8692878, 10037681, 10589680, 10747870 and 7 more]; PLD2 [PMID 7513150, 7929302, 8530346, 9694811, 10037681, 10589680 and 10 more]; RAC1 [PMID 17363898].
- GDP affects KALRN [PMID 17640372].
- sphingosine 1-phosphate affects MAPK1, MAPK3 [PMID 1330321, 7898932, 7992057, 8223433, 8226933, 8248196 and 71 more].
- ganglioside GM1 affects RAC1 [PMID 14764880].
- 1,2-dihexadecanoyl-sn-glycerol-3-phosphate affects PIP5K1A [PMID 7629060, 10589680, 10679324, 12388770, 14565977, 14681219 and 1 more].
- ARF6 changes the state of ARF1 [PMID 17409355]; KALRN [PMID 17640372]; PIP5K1A [PMID 10589680, 12388770, 14565977, 17353194]; PLD1, PLD2 [PMID 10589680, 12379803, 12388770, 12509462, 15980073, 16030257 and 2 more]; RAC1 [PMID 7753201, 7980444, 8276860, 8297393, 8352776, 8643598 and 69 more]; RHOA [PMID 9029085, 9600933, 10779358, 11443056, 11777936, 11779461 and 12 more].
- KALRN changes the state of RAC1 [PMID 7479768, 7721814, 7753201, 7980444, 8276860, 8297393 and 162 more].
- NME1 changes the state of RAC1 [PMID 7753201, 11329369, 11457821, 11744701, 12147707, 12447393 and 2 more].
- PLD1 changes the state of AKT1S1, DEPTOR, MAPKAP1, MLST8, MTOR, PRR5, RICTOR, RPTOR [PMID 11729323, 12388770, 12890486, 16280360, 17353194, 19114562]; ARF6 [PMID 11062263, 12388770, 12890486, 16280360, 17077126, 17353194 and 3 more]; ASAP1 [PMID 9819391, 12388770, 12890486, 16280360, 17353194, 19114562]; PIP5K1A [PMID 7629060, 10589680, 10679324, 12388770, 12890486, 14565977 and 4 more]; PIP5K1C [PMID 12388770, 12847086, 12890486, 16280360, 17353194, 19114562].
- PLD2 changes the state of AKT1S1, DEPTOR, MAPKAP1, MLST8, MTOR, PRR5, RICTOR, RPTOR [PMID 1384468, 11729323, 12388770, 12890486, 16280360, 17353194 and 1 more]; ARF6 [PMID 1384468, 11062263, 12388770, 12890486, 16280360, 17077126 and 4 more]; ASAP1 [PMID 1384468, 9819391, 12388770, 12890486, 16280360, 17353194 and 1 more]; MAPK1, MAPK3 [PMID 1330321, 7898932, 7992057, 8223433, 8226933, 8248196 and 69 more]; PIP5K1A [PMID 1384468, 7629060, 10589680, 10679324, 12388770, 12890486 and 5 more]; PIP5K1C [PMID 1384468, 12388770, 12847086, 12890486, 16280360, 17353194 and 1 more].
- RAC1 changes the state of RHOA [PMID 1374684, 1381348, 2466336, 2833705, 7543144, 7624799 and 135 more].
- RHOA changes the state of MAPK1, MAPK3 [PMID 1330321, 7898932, 7992057, 8223433, 8226933, 8248196 and 70 more].
- TIAM1 changes the state of RAC1 [PMID 7479768, 7627555, 7721814, 7753201, 7980444, 8276860 and 220 more]; RHOA [PMID 7479768, 7721814, 7753201, 8276860, 8643598, 8810315 and 94 more].
- Each of ARF6, PLD2, RHOA controls phosphorylation of MAPK1, MAPK3 [PMID 1330321, 7898932, 7992057, 8223433, 8226933, 8248196 and 68 more].
- ARF6 controls transport of KALRN [PMID 17640372]; PIP5K1A [PMID 10589680, 12388770, 14565977, 17353194]; RAC1 [PMID 17363898].
- MAPK1 controls expression of PLAUR [PMID 17363898, 19782465].
- MAPK3 controls expression of PLAUR [PMID 17363898].
- Lecithin is consumed under control of PLD1 [PMID 1637333, 2123453, 7876145, 9797479, 9837959, 12388770 and 7 more]; PLD2 [PMID 1384468, 1637333, 2123453, 7876145, 9797479, 9837959 and 8 more].
- Phosphatidylcholine is consumed under control of PLD1, PLD2 [PMID 1637333, 2123453, 7876145, 9797479, 9837959, 12388770 and 7 more].
- Lecithin is used to produce 1,2-dihexadecanoyl-sn-glycerol-3-phosphate, choline [PMID 1384468, 1637333, 2123453, 7876145, 9797479, 9837959 and 8 more].
- Phosphatidylcholine is used to produce 1,2-dihexadecanoyl-sn-glycerol-3-phosphate, choline [PMID 1637333, 2123453, 7876145, 9797479, 9837959, 12388770 and 7 more].
- PLD1 controls production of choline [PMID 1637333, 2123453, 7876145, 8530346, 9140189, 9582313 and 17 more]; 1,2-dihexadecanoyl-sn-glycerol-3-phosphate [PMID 1637333, 2123453, 7876145, 9797479, 9837959, 12388770 and 7 more].
- PLD2 controls production of choline [PMID 1384468, 1637333, 2123453, 7876145, 8530346, 9140189 and 17 more]; 1,2-dihexadecanoyl-sn-glycerol-3-phosphate [PMID 1384468, 1637333, 2123453, 7876145, 9797479, 9837959 and 8 more].
- Found in complexes with one another: ARF6, NME1, TIAM1.
- Found in complexes with one another: ARF6, RAB11A, RAB11FIP3.

Genes (25): AKT1S1, ARF1, ARF6, ASAP1, DEPTOR, KALRN, MAPK1, MAPK3, MAPKAP1, MLST8, MTOR, NME1, PIP5K1A, PIP5K1C, PLAUR, PLD1, PLD2, PRR5, RAB11A, RAB11FIP3, RAC1, RHOA, RICTOR, RPTOR, TIAM1
Small molecules (9): 1,2-dihexadecanoyl-sn-glycerol-3-phosphate; Ca ++; GDP; GTP; Lecithin; Phosphatidylcholine; choline; ganglioside GM1; sphingosine 1-phosphate

Pathway: Arf6 downstream pathway